AMPK/SIRT1/PGC-1A signaling pathway
New Insights into Antioxidant Peptides: An Overview of Efficient Screening, Evaluation Models, Molecular Mechanisms, and Applications. Yuhao Zhang, et al. Antioxidants (Basel). 2024 Feb;13(2). PMC10886007, F4

AMPK/SIRT1/PGC-1α signaling pathway. AMPK: AMP-activated protein kinase; NAD: nicotinamide adenine dinucleotide; NADH: reduced nicotinamide adenine dinucleotide; SIRT1: sirtuin 1; PGC-1α: peroxisome proliferator-activated receptor γ coactivator-1 α; NRF1: nuclear respiratory factor 1; TFAM: mitochondrial transcription factor A; Nrf2: nuclear factor erythroid 2-related factor 2; Keap1: Kelch-like ECH-associated protein 1; eNOS: endothelial nitric oxide synthase; SOD: superoxide dismutase; GPx: glutathione peroxidase; CAT: catalase; MnSOD: Manganese superoxide dismutase; FoxO3a: forkhead box class O3a; ROS: reactive oxygen species; MtDNA: mitochondrial DNA

Automatic matches of the figure's words to Homo sapiens gene names (unchecked): KEAP1, CAT, SIRT1, NRF1, TFAM
